Caption: Schematic illustration of 22C11-induced BACE1 accumulation and Aβ production in neurons. Following synthesis in the endoplasmic reticulum, pro-BACE1 traffics through the trans-Golgi network (TGN), where it matures before localizing to the plasma membrane. a, Under normal conditions, surface BACE1 is reinternalized through the endosomal pathway and may be recycled from endosomes to the TGN back to the plasma membrane. Alternatively, BACE1 can interact with GGA3, which targets BACE1 to lysosomes for degradation. b, Dimerization of APP and subsequent activation of caspase-3 results in the cleavage of GGA3, preventing GGA3 from shuttling BACE1 to lysosomes. This allows BACE1 to accumulate in endosomes, resulting in increased cleavage of APP and increased Aβ production.
Paper: Cross-Linking of Cell Surface Amyloid Precursor Protein Leads to Increased β-Amyloid Peptide Production in Hippocampal Neurons: Implications for Alzheimer's Disease. Roger Lefort, et al. J Neurosci. 2012 Aug 1;32(31):10674-10685. PMC3539764, F9
Pathway figure: 22C11-induced BACE1 accumulation and AB production in neurons
